NAD(P)+ transhydrogenase (AB-specific) (EC 1.6.1.2): catalytic mechanism

Transhydrogenase, isolated from Rhodospirillum rubrum, is a transmembrane protein that catalyses the hydride transfer from NADH to NADP+. The driving force for this reaction is the movement of a proton down a proton electrochemical gradient, with one proton transfer per hydride transfer, from the periplasm to the cytoplasm. Domain I (located in the PDB file) binds NADH and contains the catalytic residues for the reaction. Domain II facilitates proton translocation and domain III binds NADP+. Proton transfer through domain II propagates a conformational change from domain II through domain III to domain I. These conformational changes are required to align the substrates correctly and so couples proton translocation to hydride transfer.
Reference protein: NAD(P) transhydrogenase subunit alpha part 1, pntAA (Q2RSB2) of Rhodospirillum rubrum (strain ATCC 11170 / ATH 1.1.1 / DSM 467 / LMG 4362 / NCIMB 8255 / S1); NAD(P) transhydrogenase subunit beta, pntB (Q2RSB4) of Rhodospirillum rubrum (strain ATCC 11170 / ATH 1.1.1 / DSM 467 / LMG 4362 / NCIMB 8255 / S1)
Reaction: NADH(2-) (CHEBI:57945) + NADP(3-) (CHEBI:58349) => NAD(1-) (CHEBI:57540) + NADPH(4-) (CHEBI:57783)

Mechanism proposal 1 (rating 3 of 3): The translocation of the proton from outside the membrane to the inside causes a conformational rearrangement within all domains such that Arg127 of domain I is positioned to stabilise NADH in the proximal position. This allows NADH and NADP+ to align correctly and hydride transfer occurs between the C4 positions of the nicotinic rings of both substrates. The NADP+ and NADH molecules are tethered in place by Gln132. The conformational change causes Arg127 to interact with Asp135 and Tyr235, which in turn causes the Tyr235 to close off the active site.
Step 1. Asp132C obtains a proton, causing a rearrangement of the active site. The full proton translocation pathways is not well defined. However, as a consequence of a step in the proton translocation pathway a change in the ionisation of a group (possibly Asp132C) leads to a transition between the open and occluded states. This transition brings the C4 atoms of the NADP+ and NADH molecules into a position where the hydride transfer can occur. The transition also causes the Arg127 to become deeply buried within the active site and to form H bonds with Asp135, thus pulling in the side chain of Tyr235 to completely seal the site. This prevents solvent from accessing the active site and thus avoids undesired reactions.
Step 2. NAD eliminates a hydride ion, which adds to NADP.
Step 3. Asp132C releases its proton. The release of the products causes the proton to be released to the other side of the membrane and therefore the active site to return to the open state.
Chemical components: overall product formed, native state of enzyme regenerated, hydride transfer, aromatic bimolecular nucleophilic addition, overall reactant used, aromatic unimolecular elimination by the conjugate base, proton transfer
References: Differential Inhibition of Six Copper Amine Oxidases by a Family of 4-(Aryloxy)-2-butynamines: Evidence for a New Mode of Inactivation† (PMID:15323556); Glutamine 132 in the NAD(H)-Binding Component of Proton-Translocating Transhydrogenase Tethers the Nucleotides before Hydride Transfer† (PMID:12564924); A change in ionization of the NADP(H)-binding component (dIII) of proton-translocating transhydrogenase regulates both hydride transfer and nucleotide release (PMID:11231296); Interactions between Transhydrogenase and Thio-nicotinamide Analogues of NAD(H) and NADP(H) Underline the Importance of Nucleotide Conformational Changes in Coupling to Proton Translocation (PMID:12791694); The Role of Invariant Amino Acid Residues at the Hydride Transfer Site of Proton-translocating Transhydrogenase (PMID:16533815); Proton-translocating transhydrogenase: an update of unsolved and controversial issues (PMID:18972197); The crystal structure of an asymmetric complex of the two nucleotide binding components of proton-translocating transhydrogenase. (PMID:11250201); Substitution of Tyrosine 146 in the dI Component of Proton-translocating Transhydrogenase Leads to Reversible Dissociation of the Active Dimer into Inactive Monomers (PMID:17911104)

Catalytic residues:
- Tyr235 (Tyr235 in PDB 1hzz chain B, CATH 3.40.50.720): polar/non-polar interaction, steric role
- Ser138 (Ser138 in PDB 1hzz chain B, CATH 3.40.50.720): electrostatic stabiliser
- Asp393 (Asp132 in PDB 1hzz chain C, CATH 3.40.50.1220): hydrogen bond acceptor, hydrogen bond donor, proton acceptor, proton donor
- Arg127 (Arg127 in PDB 1hzz chain B, CATH 3.40.50.720): hydrogen bond donor, steric role
- Asp135 (Asp135 in PDB 1hzz chain B, CATH 3.40.50.720): hydrogen bond acceptor, steric role
- Gln132 (Gln132 in PDB 1hzz chain B, CATH 3.40.50.720): steric locator
